Pathway figure: Damp-associated molecular patterns (DAMPs) are released by damaged or necrotic brain cells after IS
Paper: The role of inflammation in Ischemic stroke: from biomarker to treatment. Liangyi Xiao, et al. Front Immunol. 2025;16(NA). PMC12510868, F1
Possible Homo sapiens genes, matched automatically to the figure's text: TLR4, NLRP3, GSDMD

Caption: Damp-associated molecular patterns (DAMPs) are released by damaged or necrotic brain cells after IS. DAMPs are subsequently recognized by the TLR4 receptor and trigger the NF-κB pathway.This activation facilitates the assembly and subsequent activation of the NLRP3 inflammasome, setting off a cascade that results in the maturation and secretion of IL-1β and IL-18. Meanwhile, the activated caspase-1 cleaves gasdermin D (GSDMD) to produce GSDMD-N. The active form GSDMD-N is then transported to the plasma membrane, where it interacts with intimal lipids to create pores in the plasma membrane. This process leads to the release of intracellular inflammatory cytokines, which exacerbates the inflammatory response, disrupts the BBB, induces cell apoptosis, and contributes to the progression of IS
